MYO5C
Organism: Homo sapiens

Complexes listed under this subunit:
- MYO5C x2 [PDB; PDB:4zg4, PDB:5hmp]